hsa-miR-214-3p
Rattus norvegicus, miRTarBase

Content: experimentally tested microRNA to target interactions; genes are those of the organism named

Repressed targets with strong evidence (1):
- Pten (phosphatase and tensin homolog): Luciferase reporter assay, Western blotting (site uuucaaucauaaUACCUGCUGu); PMID 35899226
